Reaction: D-alanine (MNXM1105731) + 2-oxobutanoate (MNXM159) = alpha-aminobutyric acid (MNXM15850) + pyruvate (MNXM23)
Mass and charge balanced.
Compounds:
- D-alanine (MNXM1105731; chebi:57416), C3H7NO2, charge 0, SMILES C[C@@H]([NH3+])C(=O)[O-]
- 2-oxobutanoate (MNXM159; chebi:16763), C4H5O3, charge -1, SMILES CCC(=O)C(=O)[O-]
- alpha-aminobutyric acid (MNXM15850; chebi:35621), C4H9NO2, charge 0, SMILES CCC(N)C(=O)O
- pyruvate (MNXM23; chebi:15361), C3H3O3, charge -1, SMILES CC(=O)C(=O)[O-]

The same reaction in each source database:
- SABIO-RK: 2-Oxobutyrate + D-Alanine = Pyruvate + Aminobutyrate

Names: D-amino-acid transaminase
EC numbers: 2.6.1.21 (D-amino-acid transaminase)
Source identifiers: SABIO-RK 12277
MetaNetX MNXR131188
